A human disease entry

Genes:
(MPS7) GUSB (glucuronidase beta)

Pathways:
Glycosaminoglycan degradation (hsa00531)
Lysosome (hsa04142)

Networks:
Glycosaminoglycan degradation (nt06012)

Drugs:
Vestronidase alfa

The disease described above: Mucopolysaccharidosis type VII
KEGG disease H00132
Also called: Sly syndrome
Category: Inherited metabolic disorder, Lysosomal disease

Mucopolysaccharidosis type VII (MPS7) is an autosomal recessive lysosomal storage disorder caused by deficient activity of beta-glucuronidase in glycosaminoglycan degradation. The enzyme defect results in the accumulation of heparan sulfate, dermatan sulfate, and chondroitin-4,6-sulfate. This disorder is characterized by mental retardation, coarse faces, dysostosis multiplex, hepatosplenomegaly, and hydrops fetalis.

Parent group:
Mucopolysaccharidosis
Lysosomal storage disease

Classification:
Human diseases in ICD-11 classification > 05 Endocrine, nutritional or metabolic diseases > Metabolic disorders > Inborn errors of metabolism > 5C56  Lysosomal diseases
Pathway-based classification of diseases > Glycan/glycoprotein metabolism > nt06012  Glycosaminoglycan degradation

Comment:
Hematopoietic stem cell transplantation (limited experience)

Cross-references:
ICD-11: 5C56.3Y
MeSH: D016538
OMIM: 253220

References:
Venkat-Raman N et al. Recurrent fetal hydrops due to mucopolysaccharidoses type VII. Fetal Diagn Ther 21:250-4 (2006) doi:10.1159/000091350
Tomatsu S et al. Mutations and polymorphisms in GUSB gene in mucopolysaccharidosis VII (Sly Syndrome). Hum Mutat 30:511-9 (2009) PMID:19224584 [MPS7]
Heese BA. Current strategies in the management of lysosomal storage diseases. Semin Pediatr Neurol 15:119-26 (2008) doi:10.1016/j.spen.2008.05.005
